Text mining of the figure suggests these Homo sapiens genes: CASP1, CASP2, CASP4, CASP5, CASP8, MAPK9, CASP14, CASP12, CASP7, CASP3, CASP6, CASP9, MAPK10, MAPK8, BCL2, CASP10, BAX

Caption: Key signaling pathways involved in nicotine plus HFD-induced hepatocellular apoptosis. Nicotine when combined with a HFD induces oxidative stress and results in activation of caspase 2 and JNK and induction of iNOS. It is likely that induction of iNOS, through increased nitric oxide production, perturbs BAX/BCL-2 ratio and triggers cytochrome c release from mitochondria, resulting in activation of caspases 9 and 3 and hepatocellular apoptosis [, ].
Paper: Additive effects of nicotine and high-fat diet on hepatocellular apoptosis in mice: Involvement of caspase 2 and inducible nitric oxide synthase-mediated intrinsic pathway signaling. R. Ivey, et al. Horm Metab Res. ;46(8):568-573. PMC4327908, F3
Pathway figure: Key signaling pathways involved in nicotine plus HFD-induced hepatocellular apoptosis
